Panobinostat (part 4 of 11)
Homo sapiens, Comparative Toxicogenomics Database, MeSH D000077767

- [NOG protein co-treated with Panobinostat co-treated with dorsomorphin co-treated with 4-(5-benzo(1,3)dioxol-5-yl-4-pyridin-2-yl-1H-imidazol-2-yl)benzamide] results in increased expression of FGD5 mRNA (PMID 27188386)
- [NOG protein co-treated with Panobinostat co-treated with dorsomorphin co-treated with 4-(5-benzo(1,3)dioxol-5-yl-4-pyridin-2-yl-1H-imidazol-2-yl)benzamide] results in increased expression of FGF18 mRNA (PMID 27188386)
- [NOG protein co-treated with Panobinostat co-treated with dorsomorphin co-treated with 4-(5-benzo(1,3)dioxol-5-yl-4-pyridin-2-yl-1H-imidazol-2-yl)benzamide] results in increased expression of FGF19 mRNA (PMID 27188386)
- [NOG protein co-treated with Panobinostat co-treated with dorsomorphin co-treated with 4-(5-benzo(1,3)dioxol-5-yl-4-pyridin-2-yl-1H-imidazol-2-yl)benzamide] results in decreased expression of FGF8 mRNA (PMID 27188386)
- [NOG protein co-treated with Panobinostat co-treated with dorsomorphin co-treated with 4-(5-benzo(1,3)dioxol-5-yl-4-pyridin-2-yl-1H-imidazol-2-yl)benzamide] results in decreased expression of FGF9 mRNA (PMID 27188386)
- [NOG protein co-treated with Panobinostat co-treated with dorsomorphin co-treated with 4-(5-benzo(1,3)dioxol-5-yl-4-pyridin-2-yl-1H-imidazol-2-yl)benzamide] results in increased expression of FGFBP3 mRNA (PMID 27188386)
- [NOG protein co-treated with Panobinostat co-treated with dorsomorphin co-treated with 4-(5-benzo(1,3)dioxol-5-yl-4-pyridin-2-yl-1H-imidazol-2-yl)benzamide] results in increased expression of FGFR3 mRNA (PMID 27188386)
- [NOG protein co-treated with Panobinostat co-treated with dorsomorphin co-treated with 4-(5-benzo(1,3)dioxol-5-yl-4-pyridin-2-yl-1H-imidazol-2-yl)benzamide] results in decreased expression of FHOD3 mRNA (PMID 27188386)
- (+)-JQ1 compound promotes the reaction [Panobinostat affects the expression of FIGN mRNA] (PMID 26733615)
- Panobinostat promotes the reaction [(+)-JQ1 compound affects the expression of FIGN mRNA] (PMID 26733615)
- [NOG protein co-treated with Panobinostat co-treated with dorsomorphin co-treated with 4-(5-benzo(1,3)dioxol-5-yl-4-pyridin-2-yl-1H-imidazol-2-yl)benzamide] results in decreased expression of FLRT2 mRNA (PMID 27188386)
- [NOG protein co-treated with Panobinostat co-treated with dorsomorphin co-treated with 4-(5-benzo(1,3)dioxol-5-yl-4-pyridin-2-yl-1H-imidazol-2-yl)benzamide] results in increased expression of FLT1 mRNA (PMID 27188386)
- [NOG protein co-treated with Panobinostat co-treated with dorsomorphin co-treated with 4-(5-benzo(1,3)dioxol-5-yl-4-pyridin-2-yl-1H-imidazol-2-yl)benzamide] results in decreased expression of FNDC5 mRNA (PMID 27188386)
- [NOG protein co-treated with Panobinostat co-treated with dorsomorphin co-treated with 4-(5-benzo(1,3)dioxol-5-yl-4-pyridin-2-yl-1H-imidazol-2-yl)benzamide] results in increased expression of FOXC1 mRNA (PMID 27188386)
- [NOG protein co-treated with Panobinostat co-treated with dorsomorphin co-treated with 4-(5-benzo(1,3)dioxol-5-yl-4-pyridin-2-yl-1H-imidazol-2-yl)benzamide] results in increased expression of FOXC2 mRNA (PMID 27188386)
- [NOG protein co-treated with Panobinostat co-treated with dorsomorphin co-treated with 4-(5-benzo(1,3)dioxol-5-yl-4-pyridin-2-yl-1H-imidazol-2-yl)benzamide] results in increased expression of FOXD3 mRNA (PMID 27188386)
- [NOG protein co-treated with Panobinostat co-treated with dorsomorphin co-treated with 4-(5-benzo(1,3)dioxol-5-yl-4-pyridin-2-yl-1H-imidazol-2-yl)benzamide] results in increased expression of FOXH1 mRNA (PMID 27188386)
- [NOG protein co-treated with Panobinostat co-treated with dorsomorphin co-treated with 4-(5-benzo(1,3)dioxol-5-yl-4-pyridin-2-yl-1H-imidazol-2-yl)benzamide] results in increased expression of FOXO1 mRNA (PMID 27188386)
- [Cisplatin co-treated with Panobinostat] affects the expression of FRAS1 mRNA (PMID 21791302)
- [NOG protein co-treated with Panobinostat co-treated with dorsomorphin co-treated with 4-(5-benzo(1,3)dioxol-5-yl-4-pyridin-2-yl-1H-imidazol-2-yl)benzamide] results in increased expression of FREM1 mRNA (PMID 27188386)
- [NOG protein co-treated with Panobinostat co-treated with dorsomorphin co-treated with 4-(5-benzo(1,3)dioxol-5-yl-4-pyridin-2-yl-1H-imidazol-2-yl)benzamide] results in decreased expression of FRRS1L mRNA (PMID 27188386)
- [NOG protein co-treated with Panobinostat co-treated with dorsomorphin co-treated with 4-(5-benzo(1,3)dioxol-5-yl-4-pyridin-2-yl-1H-imidazol-2-yl)benzamide] results in decreased expression of FRZB mRNA (PMID 27188386)
- [NOG protein co-treated with Panobinostat co-treated with dorsomorphin co-treated with 4-(5-benzo(1,3)dioxol-5-yl-4-pyridin-2-yl-1H-imidazol-2-yl)benzamide] results in increased expression of FUT4 mRNA (PMID 27188386)
- [NOG protein co-treated with Panobinostat co-treated with dorsomorphin co-treated with 4-(5-benzo(1,3)dioxol-5-yl-4-pyridin-2-yl-1H-imidazol-2-yl)benzamide] results in decreased expression of FUT9 mRNA (PMID 27188386)
- [NOG protein co-treated with Panobinostat co-treated with dorsomorphin co-treated with 4-(5-benzo(1,3)dioxol-5-yl-4-pyridin-2-yl-1H-imidazol-2-yl)benzamide] results in increased expression of FZD10 mRNA (PMID 27188386)
- [NOG protein co-treated with Panobinostat co-treated with dorsomorphin co-treated with 4-(5-benzo(1,3)dioxol-5-yl-4-pyridin-2-yl-1H-imidazol-2-yl)benzamide] results in decreased expression of FZD2 mRNA (PMID 27188386)
- [NOG protein co-treated with Panobinostat co-treated with dorsomorphin co-treated with 4-(5-benzo(1,3)dioxol-5-yl-4-pyridin-2-yl-1H-imidazol-2-yl)benzamide] results in decreased expression of FZD3 mRNA (PMID 27188386)
- [NOG protein co-treated with Panobinostat co-treated with dorsomorphin co-treated with 4-(5-benzo(1,3)dioxol-5-yl-4-pyridin-2-yl-1H-imidazol-2-yl)benzamide] results in decreased expression of FZD5 mRNA (PMID 27188386)
- [NOG protein co-treated with Panobinostat co-treated with dorsomorphin co-treated with 4-(5-benzo(1,3)dioxol-5-yl-4-pyridin-2-yl-1H-imidazol-2-yl)benzamide] results in increased expression of FZD7 mRNA (PMID 27188386)
- [NOG protein co-treated with Panobinostat co-treated with dorsomorphin co-treated with 4-(5-benzo(1,3)dioxol-5-yl-4-pyridin-2-yl-1H-imidazol-2-yl)benzamide] results in decreased expression of FZD8 mRNA (PMID 27188386)
- [NOG protein co-treated with Panobinostat co-treated with dorsomorphin co-treated with 4-(5-benzo(1,3)dioxol-5-yl-4-pyridin-2-yl-1H-imidazol-2-yl)benzamide] results in increased expression of GABRB2 mRNA (PMID 27188386)
- [NOG protein co-treated with Panobinostat co-treated with dorsomorphin co-treated with 4-(5-benzo(1,3)dioxol-5-yl-4-pyridin-2-yl-1H-imidazol-2-yl)benzamide] results in increased expression of GABRB3 mRNA (PMID 27188386)
- [NOG protein co-treated with Panobinostat co-treated with dorsomorphin co-treated with 4-(5-benzo(1,3)dioxol-5-yl-4-pyridin-2-yl-1H-imidazol-2-yl)benzamide] results in increased expression of GABRP mRNA (PMID 27188386)
- [NOG protein co-treated with Panobinostat co-treated with dorsomorphin co-treated with 4-(5-benzo(1,3)dioxol-5-yl-4-pyridin-2-yl-1H-imidazol-2-yl)benzamide] results in increased expression of GAD1 mRNA (PMID 27188386)
- [NOG protein co-treated with Panobinostat co-treated with dorsomorphin co-treated with 4-(5-benzo(1,3)dioxol-5-yl-4-pyridin-2-yl-1H-imidazol-2-yl)benzamide] results in decreased expression of GAD2 mRNA (PMID 27188386)
- [NOG protein co-treated with Panobinostat co-treated with dorsomorphin co-treated with 4-(5-benzo(1,3)dioxol-5-yl-4-pyridin-2-yl-1H-imidazol-2-yl)benzamide] results in increased expression of GADD45A mRNA (PMID 27188386)
- Panobinostat promotes the reaction [SRT2183 results in increased expression of GADD45A mRNA] (PMID 23681230)
- SRT2183 promotes the reaction [Panobinostat results in increased expression of GADD45A mRNA] (PMID 23681230)
- [NOG protein co-treated with Panobinostat co-treated with dorsomorphin co-treated with 4-(5-benzo(1,3)dioxol-5-yl-4-pyridin-2-yl-1H-imidazol-2-yl)benzamide] results in increased expression of GADD45B mRNA (PMID 27188386)
- GADD45G protein affects the susceptibility to [SRT2183 co-treated with Panobinostat] (PMID 23681230)
- Panobinostat inhibits the reaction [STAT3 protein binds to GADD45G promoter] (PMID 23681230)
- Panobinostat promotes the reaction [Resveratrol inhibits the reaction [STAT3 protein binds to GADD45G promoter]] (PMID 23681230)
- Panobinostat promotes the reaction [Resveratrol results in increased expression of GADD45G mRNA] (PMID 23681230)
- Panobinostat promotes the reaction [SRT2183 inhibits the reaction [STAT3 protein binds to GADD45G promoter]] (PMID 23681230)
- Panobinostat promotes the reaction [SRT2183 results in increased expression of GADD45G mRNA] (PMID 23681230)
- Resveratrol promotes the reaction [Panobinostat results in increased expression of GADD45G mRNA] (PMID 23681230)
- SRT2183 promotes the reaction [Panobinostat results in increased expression of GADD45G mRNA] (PMID 23681230)
- [NOG protein co-treated with Panobinostat co-treated with dorsomorphin co-treated with 4-(5-benzo(1,3)dioxol-5-yl-4-pyridin-2-yl-1H-imidazol-2-yl)benzamide] results in increased expression of GALNT18 mRNA (PMID 27188386)
- [NOG protein co-treated with Panobinostat co-treated with dorsomorphin co-treated with 4-(5-benzo(1,3)dioxol-5-yl-4-pyridin-2-yl-1H-imidazol-2-yl)benzamide] results in increased expression of GALNT3 mRNA (PMID 27188386)
- [NOG protein co-treated with Panobinostat co-treated with dorsomorphin co-treated with 4-(5-benzo(1,3)dioxol-5-yl-4-pyridin-2-yl-1H-imidazol-2-yl)benzamide] results in increased expression of GAP43 mRNA (PMID 27188386)
- [NOG protein co-treated with Panobinostat co-treated with dorsomorphin co-treated with 4-(5-benzo(1,3)dioxol-5-yl-4-pyridin-2-yl-1H-imidazol-2-yl)benzamide] results in increased expression of GAS7 mRNA (PMID 27188386)
- [NOG protein co-treated with Panobinostat co-treated with dorsomorphin co-treated with 4-(5-benzo(1,3)dioxol-5-yl-4-pyridin-2-yl-1H-imidazol-2-yl)benzamide] results in increased expression of GATA2 mRNA (PMID 27188386)
- [NOG protein co-treated with Panobinostat co-treated with dorsomorphin co-treated with 4-(5-benzo(1,3)dioxol-5-yl-4-pyridin-2-yl-1H-imidazol-2-yl)benzamide] results in increased expression of GATA3 mRNA (PMID 27188386)
- [NOG protein co-treated with Panobinostat co-treated with dorsomorphin co-treated with 4-(5-benzo(1,3)dioxol-5-yl-4-pyridin-2-yl-1H-imidazol-2-yl)benzamide] results in decreased expression of GATA4 mRNA (PMID 27188386)
- [NOG protein co-treated with Panobinostat co-treated with dorsomorphin co-treated with 4-(5-benzo(1,3)dioxol-5-yl-4-pyridin-2-yl-1H-imidazol-2-yl)benzamide] results in increased expression of GATA6 mRNA (PMID 27188386)
- [NOG protein co-treated with Panobinostat co-treated with dorsomorphin co-treated with 4-(5-benzo(1,3)dioxol-5-yl-4-pyridin-2-yl-1H-imidazol-2-yl)benzamide] results in increased expression of GBX2 mRNA (PMID 27188386)
- [NOG protein co-treated with Panobinostat co-treated with dorsomorphin co-treated with 4-(5-benzo(1,3)dioxol-5-yl-4-pyridin-2-yl-1H-imidazol-2-yl)benzamide] results in increased expression of GCHFR mRNA (PMID 27188386)
- [NOG protein co-treated with Panobinostat co-treated with dorsomorphin co-treated with 4-(5-benzo(1,3)dioxol-5-yl-4-pyridin-2-yl-1H-imidazol-2-yl)benzamide] results in increased expression of GDF10 mRNA (PMID 27188386)
- [NOG protein co-treated with Panobinostat co-treated with dorsomorphin co-treated with 4-(5-benzo(1,3)dioxol-5-yl-4-pyridin-2-yl-1H-imidazol-2-yl)benzamide] results in increased expression of GJA3 mRNA (PMID 27188386)
- [NOG protein co-treated with Panobinostat co-treated with dorsomorphin co-treated with 4-(5-benzo(1,3)dioxol-5-yl-4-pyridin-2-yl-1H-imidazol-2-yl)benzamide] results in increased expression of GJB2 mRNA (PMID 27188386)
- [Cisplatin co-treated with Panobinostat] affects the expression of GJE1 mRNA (PMID 21791302)
- [NOG protein co-treated with Panobinostat co-treated with dorsomorphin co-treated with 4-(5-benzo(1,3)dioxol-5-yl-4-pyridin-2-yl-1H-imidazol-2-yl)benzamide] results in decreased expression of GKAP1 mRNA (PMID 27188386)
- [Cisplatin co-treated with Panobinostat] affects the expression of GLB1L mRNA (PMID 21791302)
- [NOG protein co-treated with Panobinostat co-treated with dorsomorphin co-treated with 4-(5-benzo(1,3)dioxol-5-yl-4-pyridin-2-yl-1H-imidazol-2-yl)benzamide] results in decreased expression of GLCCI1 mRNA (PMID 27188386)
- [NOG protein co-treated with Panobinostat co-treated with dorsomorphin co-treated with 4-(5-benzo(1,3)dioxol-5-yl-4-pyridin-2-yl-1H-imidazol-2-yl)benzamide] results in decreased expression of GLIS3 mRNA (PMID 27188386)
- [NOG protein co-treated with Panobinostat co-treated with dorsomorphin co-treated with 4-(5-benzo(1,3)dioxol-5-yl-4-pyridin-2-yl-1H-imidazol-2-yl)benzamide] results in increased expression of GLRX2 mRNA (PMID 27188386)
- [NOG protein co-treated with Panobinostat co-treated with dorsomorphin co-treated with 4-(5-benzo(1,3)dioxol-5-yl-4-pyridin-2-yl-1H-imidazol-2-yl)benzamide] results in increased expression of GLS mRNA (PMID 27188386)
- [NOG protein co-treated with Panobinostat co-treated with dorsomorphin co-treated with 4-(5-benzo(1,3)dioxol-5-yl-4-pyridin-2-yl-1H-imidazol-2-yl)benzamide] results in increased expression of GNAS mRNA (PMID 27188386)
- [NOG protein co-treated with Panobinostat co-treated with dorsomorphin co-treated with 4-(5-benzo(1,3)dioxol-5-yl-4-pyridin-2-yl-1H-imidazol-2-yl)benzamide] results in increased expression of GNG11 mRNA (PMID 27188386)
- [NOG protein co-treated with Panobinostat co-treated with dorsomorphin co-treated with 4-(5-benzo(1,3)dioxol-5-yl-4-pyridin-2-yl-1H-imidazol-2-yl)benzamide] results in decreased expression of GNG8 mRNA (PMID 27188386)
- [Cisplatin co-treated with Panobinostat] affects the expression of GNL3L mRNA (PMID 21791302)
- [NOG protein co-treated with Panobinostat co-treated with dorsomorphin co-treated with 4-(5-benzo(1,3)dioxol-5-yl-4-pyridin-2-yl-1H-imidazol-2-yl)benzamide] results in decreased expression of GPC3 mRNA (PMID 27188386)
- [NOG protein co-treated with Panobinostat co-treated with dorsomorphin co-treated with 4-(5-benzo(1,3)dioxol-5-yl-4-pyridin-2-yl-1H-imidazol-2-yl)benzamide] results in decreased expression of GPC4 mRNA (PMID 27188386)
- [NOG protein co-treated with Panobinostat co-treated with dorsomorphin co-treated with 4-(5-benzo(1,3)dioxol-5-yl-4-pyridin-2-yl-1H-imidazol-2-yl)benzamide] results in decreased expression of GPC6 mRNA (PMID 27188386)
- [NOG protein co-treated with Panobinostat co-treated with dorsomorphin co-treated with 4-(5-benzo(1,3)dioxol-5-yl-4-pyridin-2-yl-1H-imidazol-2-yl)benzamide] results in increased expression of GPD1L mRNA (PMID 27188386)
- [NOG protein co-treated with Panobinostat co-treated with dorsomorphin co-treated with 4-(5-benzo(1,3)dioxol-5-yl-4-pyridin-2-yl-1H-imidazol-2-yl)benzamide] results in decreased expression of GPR173 mRNA (PMID 27188386)
- [NOG protein co-treated with Panobinostat co-treated with dorsomorphin co-treated with 4-(5-benzo(1,3)dioxol-5-yl-4-pyridin-2-yl-1H-imidazol-2-yl)benzamide] results in decreased expression of GPR27 mRNA (PMID 27188386)
- [NOG protein co-treated with Panobinostat co-treated with dorsomorphin co-treated with 4-(5-benzo(1,3)dioxol-5-yl-4-pyridin-2-yl-1H-imidazol-2-yl)benzamide] results in increased expression of GPR37 mRNA (PMID 27188386)
- [NOG protein co-treated with Panobinostat co-treated with dorsomorphin co-treated with 4-(5-benzo(1,3)dioxol-5-yl-4-pyridin-2-yl-1H-imidazol-2-yl)benzamide] results in increased expression of GREM1 mRNA (PMID 27188386)
- [NOG protein co-treated with Panobinostat co-treated with dorsomorphin co-treated with 4-(5-benzo(1,3)dioxol-5-yl-4-pyridin-2-yl-1H-imidazol-2-yl)benzamide] results in increased expression of GRHL1 mRNA (PMID 27188386)
- [NOG protein co-treated with Panobinostat co-treated with dorsomorphin co-treated with 4-(5-benzo(1,3)dioxol-5-yl-4-pyridin-2-yl-1H-imidazol-2-yl)benzamide] results in increased expression of GRHL2 mRNA (PMID 27188386)
- [NOG protein co-treated with Panobinostat co-treated with dorsomorphin co-treated with 4-(5-benzo(1,3)dioxol-5-yl-4-pyridin-2-yl-1H-imidazol-2-yl)benzamide] results in increased expression of GRHL3 mRNA (PMID 27188386)
- [NOG protein co-treated with Panobinostat co-treated with dorsomorphin co-treated with 4-(5-benzo(1,3)dioxol-5-yl-4-pyridin-2-yl-1H-imidazol-2-yl)benzamide] results in decreased expression of GRIA1 mRNA (PMID 27188386)
- [NOG protein co-treated with Panobinostat co-treated with dorsomorphin co-treated with 4-(5-benzo(1,3)dioxol-5-yl-4-pyridin-2-yl-1H-imidazol-2-yl)benzamide] results in decreased expression of GRIA3 mRNA (PMID 27188386)
- [NOG protein co-treated with Panobinostat co-treated with dorsomorphin co-treated with 4-(5-benzo(1,3)dioxol-5-yl-4-pyridin-2-yl-1H-imidazol-2-yl)benzamide] results in decreased expression of GRIK3 mRNA (PMID 27188386)
- [NOG protein co-treated with Panobinostat co-treated with dorsomorphin co-treated with 4-(5-benzo(1,3)dioxol-5-yl-4-pyridin-2-yl-1H-imidazol-2-yl)benzamide] results in decreased expression of GRIN2A mRNA (PMID 27188386)
- [NOG protein co-treated with Panobinostat co-treated with dorsomorphin co-treated with 4-(5-benzo(1,3)dioxol-5-yl-4-pyridin-2-yl-1H-imidazol-2-yl)benzamide] results in decreased expression of GRM3 mRNA (PMID 27188386)
- [NOG protein co-treated with Panobinostat co-treated with dorsomorphin co-treated with 4-(5-benzo(1,3)dioxol-5-yl-4-pyridin-2-yl-1H-imidazol-2-yl)benzamide] results in decreased expression of GSEC mRNA (PMID 27188386)
- [Cisplatin co-treated with Panobinostat] affects the expression of GSTA1 mRNA (PMID 21791302)
- [Cisplatin co-treated with Panobinostat] affects the expression of GSTA2 mRNA (PMID 21791302)
- [Cisplatin co-treated with Panobinostat] affects the expression of GSTA5 mRNA (PMID 21791302)
- (+)-JQ1 compound promotes the reaction [Panobinostat affects the expression of GUCY1A1 mRNA] (PMID 26733615)
- Panobinostat promotes the reaction [(+)-JQ1 compound affects the expression of GUCY1A1 mRNA] (PMID 26733615)
- [NOG protein co-treated with Panobinostat co-treated with dorsomorphin co-treated with 4-(5-benzo(1,3)dioxol-5-yl-4-pyridin-2-yl-1H-imidazol-2-yl)benzamide] results in increased expression of GYPC mRNA (PMID 27188386)
- manganese(III)-tetrakis(4-benzoic acid)porphyrin inhibits the reaction [Resveratrol promotes the reaction [Panobinostat results in increased expression of H2AX protein]] (PMID 22923501)
- Panobinostat promotes the reaction [SRT2183 results in increased expression of H2AX protein modified form] (PMID 23681230)
- Resveratrol promotes the reaction [Panobinostat results in increased expression of H2AX protein] (PMID 22923501)
- [NOG protein co-treated with Panobinostat co-treated with dorsomorphin co-treated with 4-(5-benzo(1,3)dioxol-5-yl-4-pyridin-2-yl-1H-imidazol-2-yl)benzamide] results in decreased expression of H2BC12 mRNA (PMID 27188386)
- [NOG protein co-treated with Panobinostat co-treated with dorsomorphin co-treated with 4-(5-benzo(1,3)dioxol-5-yl-4-pyridin-2-yl-1H-imidazol-2-yl)benzamide] results in decreased expression of H2BW4P mRNA (PMID 27188386)
- [NOG protein co-treated with Panobinostat co-treated with dorsomorphin co-treated with 4-(5-benzo(1,3)dioxol-5-yl-4-pyridin-2-yl-1H-imidazol-2-yl)benzamide] results in increased expression of HACD1 mRNA (PMID 27188386)
- [NOG protein co-treated with Panobinostat co-treated with dorsomorphin co-treated with 4-(5-benzo(1,3)dioxol-5-yl-4-pyridin-2-yl-1H-imidazol-2-yl)benzamide] results in increased expression of HAND1 mRNA (PMID 27188386)
- [NOG protein co-treated with Panobinostat co-treated with dorsomorphin co-treated with 4-(5-benzo(1,3)dioxol-5-yl-4-pyridin-2-yl-1H-imidazol-2-yl)benzamide] results in increased expression of HAPLN1 mRNA (PMID 27188386)
- [NOG protein co-treated with Panobinostat co-treated with dorsomorphin co-treated with 4-(5-benzo(1,3)dioxol-5-yl-4-pyridin-2-yl-1H-imidazol-2-yl)benzamide] results in increased expression of HAS2 mRNA (PMID 27188386)
- [NOG protein co-treated with Panobinostat co-treated with dorsomorphin co-treated with 4-(5-benzo(1,3)dioxol-5-yl-4-pyridin-2-yl-1H-imidazol-2-yl)benzamide] results in increased expression of HCK mRNA (PMID 27188386)
- [NOG protein co-treated with Panobinostat co-treated with dorsomorphin co-treated with 4-(5-benzo(1,3)dioxol-5-yl-4-pyridin-2-yl-1H-imidazol-2-yl)benzamide] results in increased expression of HDAC8 mRNA (PMID 27188386)
- [NOG protein co-treated with Panobinostat co-treated with dorsomorphin co-treated with 4-(5-benzo(1,3)dioxol-5-yl-4-pyridin-2-yl-1H-imidazol-2-yl)benzamide] results in decreased expression of HEG1 mRNA (PMID 27188386)
- [NOG protein co-treated with Panobinostat co-treated with dorsomorphin co-treated with 4-(5-benzo(1,3)dioxol-5-yl-4-pyridin-2-yl-1H-imidazol-2-yl)benzamide] results in increased expression of HERC5 mRNA (PMID 27188386)
- [NOG protein co-treated with Panobinostat co-treated with dorsomorphin co-treated with 4-(5-benzo(1,3)dioxol-5-yl-4-pyridin-2-yl-1H-imidazol-2-yl)benzamide] results in increased expression of HES2 mRNA (PMID 27188386)
- [NOG protein co-treated with Panobinostat co-treated with dorsomorphin co-treated with 4-(5-benzo(1,3)dioxol-5-yl-4-pyridin-2-yl-1H-imidazol-2-yl)benzamide] results in decreased expression of HES5 mRNA (PMID 27188386)
- [NOG protein co-treated with Panobinostat co-treated with dorsomorphin co-treated with 4-(5-benzo(1,3)dioxol-5-yl-4-pyridin-2-yl-1H-imidazol-2-yl)benzamide] results in decreased expression of HESX1 mRNA (PMID 27188386)
- [NOG protein co-treated with Panobinostat co-treated with dorsomorphin co-treated with 4-(5-benzo(1,3)dioxol-5-yl-4-pyridin-2-yl-1H-imidazol-2-yl)benzamide] results in increased expression of HEY2 mRNA (PMID 27188386)
- [NOG protein co-treated with Panobinostat co-treated with dorsomorphin co-treated with 4-(5-benzo(1,3)dioxol-5-yl-4-pyridin-2-yl-1H-imidazol-2-yl)benzamide] results in increased expression of HHIP mRNA (PMID 27188386)
- [NOG protein co-treated with Panobinostat co-treated with dorsomorphin co-treated with 4-(5-benzo(1,3)dioxol-5-yl-4-pyridin-2-yl-1H-imidazol-2-yl)benzamide] results in increased expression of HK1 mRNA (PMID 27188386)
- [Cisplatin co-treated with Panobinostat] affects the expression of HLA-DMA mRNA (PMID 21791302)
- [NOG protein co-treated with Panobinostat co-treated with dorsomorphin co-treated with 4-(5-benzo(1,3)dioxol-5-yl-4-pyridin-2-yl-1H-imidazol-2-yl)benzamide] results in increased expression of HLA-DMA mRNA (PMID 27188386)
- [Cisplatin co-treated with Panobinostat] affects the expression of HLA-DMB mRNA (PMID 21791302)
- [Cisplatin co-treated with Panobinostat] affects the expression of HLA-DPA1 mRNA (PMID 21791302)
- [NOG protein co-treated with Panobinostat co-treated with dorsomorphin co-treated with 4-(5-benzo(1,3)dioxol-5-yl-4-pyridin-2-yl-1H-imidazol-2-yl)benzamide] results in increased expression of HLA-DPB2 mRNA (PMID 27188386)
- [NOG protein co-treated with Panobinostat co-treated with dorsomorphin co-treated with 4-(5-benzo(1,3)dioxol-5-yl-4-pyridin-2-yl-1H-imidazol-2-yl)benzamide] results in increased expression of HLA-DQB1 mRNA (PMID 27188386)
- [Cisplatin co-treated with Panobinostat] affects the expression of HLA-DRB5 mRNA (PMID 21791302)
- [NOG protein co-treated with Panobinostat co-treated with dorsomorphin co-treated with 4-(5-benzo(1,3)dioxol-5-yl-4-pyridin-2-yl-1H-imidazol-2-yl)benzamide] results in decreased expression of HMGCLL1 mRNA (PMID 27188386)
- [NOG protein co-treated with Panobinostat co-treated with dorsomorphin co-treated with 4-(5-benzo(1,3)dioxol-5-yl-4-pyridin-2-yl-1H-imidazol-2-yl)benzamide] results in increased expression of HMOX1 mRNA (PMID 27188386)
- [NOG protein co-treated with Panobinostat co-treated with dorsomorphin co-treated with 4-(5-benzo(1,3)dioxol-5-yl-4-pyridin-2-yl-1H-imidazol-2-yl)benzamide] results in increased expression of HMX2 mRNA (PMID 27188386)
- [NOG protein co-treated with Panobinostat co-treated with dorsomorphin co-treated with 4-(5-benzo(1,3)dioxol-5-yl-4-pyridin-2-yl-1H-imidazol-2-yl)benzamide] results in increased expression of HNMT mRNA (PMID 27188386)
- [Cisplatin co-treated with Panobinostat] affects the expression of HNRNPCL1 mRNA (PMID 21791302)
- [NOG protein co-treated with Panobinostat co-treated with dorsomorphin co-treated with 4-(5-benzo(1,3)dioxol-5-yl-4-pyridin-2-yl-1H-imidazol-2-yl)benzamide] results in decreased expression of HNRNPR mRNA (PMID 27188386)
- [NOG protein co-treated with Panobinostat co-treated with dorsomorphin co-treated with 4-(5-benzo(1,3)dioxol-5-yl-4-pyridin-2-yl-1H-imidazol-2-yl)benzamide] results in decreased expression of HOMEZ mRNA (PMID 27188386)
- [NOG protein co-treated with Panobinostat co-treated with dorsomorphin co-treated with 4-(5-benzo(1,3)dioxol-5-yl-4-pyridin-2-yl-1H-imidazol-2-yl)benzamide] results in increased expression of HOXA1 mRNA (PMID 27188386)
- [NOG protein co-treated with Panobinostat co-treated with dorsomorphin co-treated with 4-(5-benzo(1,3)dioxol-5-yl-4-pyridin-2-yl-1H-imidazol-2-yl)benzamide] results in increased expression of HPDL mRNA (PMID 27188386)
- [NOG protein co-treated with Panobinostat co-treated with dorsomorphin co-treated with 4-(5-benzo(1,3)dioxol-5-yl-4-pyridin-2-yl-1H-imidazol-2-yl)benzamide] results in increased expression of HPGD mRNA (PMID 27188386)
- [NOG protein co-treated with Panobinostat co-treated with dorsomorphin co-treated with 4-(5-benzo(1,3)dioxol-5-yl-4-pyridin-2-yl-1H-imidazol-2-yl)benzamide] results in increased expression of HPS1 mRNA (PMID 27188386)
- [NOG protein co-treated with Panobinostat co-treated with dorsomorphin co-treated with 4-(5-benzo(1,3)dioxol-5-yl-4-pyridin-2-yl-1H-imidazol-2-yl)benzamide] results in increased expression of HRK mRNA (PMID 27188386)
- [NOG protein co-treated with Panobinostat co-treated with dorsomorphin co-treated with 4-(5-benzo(1,3)dioxol-5-yl-4-pyridin-2-yl-1H-imidazol-2-yl)benzamide] results in decreased expression of HS3ST3B1 mRNA (PMID 27188386)
- [NOG protein co-treated with Panobinostat co-treated with dorsomorphin co-treated with 4-(5-benzo(1,3)dioxol-5-yl-4-pyridin-2-yl-1H-imidazol-2-yl)benzamide] results in increased expression of HSPA4L mRNA (PMID 27188386)
- [NOG protein co-treated with Panobinostat co-treated with dorsomorphin co-treated with 4-(5-benzo(1,3)dioxol-5-yl-4-pyridin-2-yl-1H-imidazol-2-yl)benzamide] results in increased expression of ICAM1 mRNA (PMID 27188386)
- [NOG protein co-treated with Panobinostat co-treated with dorsomorphin co-treated with 4-(5-benzo(1,3)dioxol-5-yl-4-pyridin-2-yl-1H-imidazol-2-yl)benzamide] results in increased expression of ICAM3 mRNA (PMID 27188386)
- [NOG protein co-treated with Panobinostat co-treated with dorsomorphin co-treated with 4-(5-benzo(1,3)dioxol-5-yl-4-pyridin-2-yl-1H-imidazol-2-yl)benzamide] results in increased expression of ID4 mRNA (PMID 27188386)
- [NOG protein co-treated with Panobinostat co-treated with dorsomorphin co-treated with 4-(5-benzo(1,3)dioxol-5-yl-4-pyridin-2-yl-1H-imidazol-2-yl)benzamide] results in increased expression of IDH3A mRNA (PMID 27188386)
- [NOG protein co-treated with Panobinostat co-treated with dorsomorphin co-treated with 4-(5-benzo(1,3)dioxol-5-yl-4-pyridin-2-yl-1H-imidazol-2-yl)benzamide] results in increased expression of IER3 mRNA (PMID 27188386)
- [NOG protein co-treated with Panobinostat co-treated with dorsomorphin co-treated with 4-(5-benzo(1,3)dioxol-5-yl-4-pyridin-2-yl-1H-imidazol-2-yl)benzamide] results in increased expression of IFI16 mRNA (PMID 27188386)
- [NOG protein co-treated with Panobinostat co-treated with dorsomorphin co-treated with 4-(5-benzo(1,3)dioxol-5-yl-4-pyridin-2-yl-1H-imidazol-2-yl)benzamide] results in increased expression of IFI30 mRNA (PMID 27188386)
- [NOG protein co-treated with Panobinostat co-treated with dorsomorphin co-treated with 4-(5-benzo(1,3)dioxol-5-yl-4-pyridin-2-yl-1H-imidazol-2-yl)benzamide] results in increased expression of IFITM1 mRNA (PMID 27188386)
- [Cisplatin co-treated with Panobinostat] affects the expression of IFNAR2 mRNA (PMID 21791302)
- [NOG protein co-treated with Panobinostat co-treated with dorsomorphin co-treated with 4-(5-benzo(1,3)dioxol-5-yl-4-pyridin-2-yl-1H-imidazol-2-yl)benzamide] results in decreased expression of IFT25 mRNA (PMID 27188386)
- [NOG protein co-treated with Panobinostat co-treated with dorsomorphin co-treated with 4-(5-benzo(1,3)dioxol-5-yl-4-pyridin-2-yl-1H-imidazol-2-yl)benzamide] results in increased expression of IGDCC3 mRNA (PMID 27188386)
- [NOG protein co-treated with Panobinostat co-treated with dorsomorphin co-treated with 4-(5-benzo(1,3)dioxol-5-yl-4-pyridin-2-yl-1H-imidazol-2-yl)benzamide] results in increased expression of IGFBP7 mRNA (PMID 27188386)
- [NOG protein co-treated with Panobinostat co-treated with dorsomorphin co-treated with 4-(5-benzo(1,3)dioxol-5-yl-4-pyridin-2-yl-1H-imidazol-2-yl)benzamide] results in decreased expression of IGSF21 mRNA (PMID 27188386)
- [NOG protein co-treated with Panobinostat co-treated with dorsomorphin co-treated with 4-(5-benzo(1,3)dioxol-5-yl-4-pyridin-2-yl-1H-imidazol-2-yl)benzamide] results in decreased expression of IL17RD mRNA (PMID 27188386)
- [NOG protein co-treated with Panobinostat co-treated with dorsomorphin co-treated with 4-(5-benzo(1,3)dioxol-5-yl-4-pyridin-2-yl-1H-imidazol-2-yl)benzamide] results in decreased expression of IL1RAPL1 mRNA (PMID 27188386)
- [NOG protein co-treated with Panobinostat co-treated with dorsomorphin co-treated with 4-(5-benzo(1,3)dioxol-5-yl-4-pyridin-2-yl-1H-imidazol-2-yl)benzamide] results in increased expression of IL20RB mRNA (PMID 27188386)
- [NOG protein co-treated with Panobinostat co-treated with dorsomorphin co-treated with 4-(5-benzo(1,3)dioxol-5-yl-4-pyridin-2-yl-1H-imidazol-2-yl)benzamide] results in increased expression of IL27RA mRNA (PMID 27188386)
